Isopentenyl diphosphate biosynthesis via DXP pathway in Shigella sonnei (strain Ss046)

Class: Isoprenoid biosynthesis

Sub-pathway: isopentenyl diphosphate from 1-deoxy-D-xylulose 5-phosphate
Step 2 of 6: 2-C-methyl-D-erythritol 4-phosphate cytidylyltransferase, gene ispD (SSON_2895), UniProt Q3YYB5, EC 2.7.7.60
  2-C-methyl-D-erythritol 4-phosphate + CTP + H(+) = 4-CDP-2-C-methyl-D-erythritol + diphosphate [RHEA:13429]
  Evidence for the pathway: by sequence model
Step 3 of 6: 4-diphosphocytidyl-2-C-methyl-D-erythritol kinase, gene ispE (SSON_1970), UniProt Q3Z0S6, EC 2.7.1.148
  4-CDP-2-C-methyl-D-erythritol + ATP = 4-CDP-2-C-methyl-D-erythritol 2-phosphate + ADP + H(+) [RHEA:18437]
  Function: Catalyzes the phosphorylation of the position 2 hydroxy group of 4-diphosphocytidyl-2C-methyl-D-erythritol.
  Evidence for the pathway: by sequence model
Step 4 of 6: 2-C-methyl-D-erythritol 2,4-cyclodiphosphate synthase, gene ispF (SSON_2894), UniProt Q3YYB6, EC 4.6.1.12
  4-CDP-2-C-methyl-D-erythritol 2-phosphate = 2-C-methyl-D-erythritol 2,4-cyclic diphosphate + CMP [RHEA:23864]
  Cofactors: a divalent metal cation
  Function: Involved in the biosynthesis of isopentenyl diphosphate (IPP) and dimethylallyl diphosphate (DMAPP), two major building blocks of isoprenoid compounds. Catalyzes the conversion of 4-diphosphocytidyl-2-C-methyl-D-erythritol 2-phosphate (CDP-ME2P) to 2-C-methyl-D-erythritol 2,4-cyclodiphosphate (ME-CPP) with a corresponding release of cytidine 5-monophosphate (CMP).
  Evidence for the pathway: by sequence model
Step 5 of 6: 4-hydroxy-3-methylbut-2-en-1-yl diphosphate synthase (flavodoxin), gene ispG (SSON_2597), UniProt Q3YZ37, EC 1.17.7.3
  (2E)-4-hydroxy-3-methylbut-2-enyl diphosphate + oxidized [flavodoxin] + H2O + 2 H(+) = 2-C-methyl-D-erythritol 2,4-cyclic diphosphate + reduced [flavodoxin] [RHEA:43604]
  Cofactors: [4Fe-4S] cluster
  Evidence for the pathway: by sequence model
Step 6 of 6: 4-hydroxy-3-methylbut-2-enyl diphosphate reductase, gene ispH (SSON_0034), UniProt Q3Z5Y1, EC 1.17.7.4
  isopentenyl diphosphate + 2 oxidized [2Fe-2S]-[ferredoxin] + H2O = (2E)-4-hydroxy-3-methylbut-2-enyl diphosphate + 2 reduced [2Fe-2S]-[ferredoxin] + 2 H(+) [RHEA:24488]
  dimethylallyl diphosphate + 2 oxidized [2Fe-2S]-[ferredoxin] + H2O = (2E)-4-hydroxy-3-methylbut-2-enyl diphosphate + 2 reduced [2Fe-2S]-[ferredoxin] + 2 H(+) [RHEA:24825]
  Cofactors: [4Fe-4S] cluster
  Function: Catalyzes the conversion of 1-hydroxy-2-methyl-2-(E)-butenyl 4-diphosphate (HMBPP) into a mixture of isopentenyl diphosphate (IPP) and dimethylallyl diphosphate (DMAPP). Acts in the terminal step of the DOXP/MEP pathway for isoprenoid precursor biosynthesis.
  Evidence for the pathway: by sequence model
